Relations of Homo sapiens ESR1 in Comparative Toxicogenomics Database, through Pathway Commons (part 1 of 3)
Gene-to-gene relations here were derived automatically, often by joining two papers through a shared chemical. They need not mean that one gene acts on the other.

ESR1 catalyses a step that precedes the step catalysed by ABCC3 [PMID 16061840, 35066093]; AGT [PMID 17666345, 18296501]; APOA1 [PMID 20079722]; CGA [PMID 19766106, 23071612]; CGB3 [PMID 19541795, 19766106]; CGB5 [PMID 19541795, 19766106]; CGB8 [PMID 19541795, 19766106]; CYP2C19 [PMID 27273787]; CYP2C8 [PMID 27273787]; CYP2C9 [PMID 21277363, 27273787]; CYP2D6 [PMID 21277363, 27273787]; CYP3A4 [PMID 21277363, 27273787]; CYP3A5 [PMID 21277363, 27273787]; FLG [PMID 16061840, 30245359]; FSHB [PMID 15781295, 16061840, 18401014, 18635743, 21734263, 23254195 and 3 more]; IFNG [PMID 18296501, 28242320, 34352350]; INS [PMID 18296501, 20960276, 26364587]; LDLR [PMID 12107554, 20079722]; LHB [PMID 19766106, 23071612]; MPO [PMID 18296501, 34085520]; NOS3 [PMID 18296501, 20562903]; PAEP [PMID 16061840, 17649829]; SOD2 [PMID 15964507, 16619034, 17895890, 18354059, 18930813, 19265433 and 3 more]; TNF [PMID 18296501, 32613688].
ESR1 changes the state of A1BG [PMID 23896426, 31689473]; A2M [PMID 23896426, 31689473]; ACYP1 [PMID 16061840, 27156127]; ADIPOQ [PMID 24802182, 31520823]; ADORA1 [PMID 16061840, 19698761]; AFM [PMID 23896426, 31689473]; AGER [PMID 19833897, 31520823]; AGR2 [PMID 16061840, 20531310]; AGT [PMID 16061840, 19698761, 23896426, 31689473]; AHR [PMID 15026081, 16061840, 16489025, 16675542, 19574409, 20436506 and 4 more]; AICDA [PMID 16061840, 19139166]; AKT1 [PMID 1374684, 1381348, 1652056, 2466336, 2833705, 7543144 and 186 more]; ALB [PMID 16313995, 17274600, 23896426, 31520823, 31689473]; AMBP [PMID 23896426, 31689473]; APCS [PMID 23896426, 31689473]; APOA1 [PMID 20079722, 23896426, 24963805, 31689473]; APOA2 [PMID 23896426, 31689473]; APOA4 [PMID 23896426, 31689473]; APOB [PMID 19489629, 23896426, 31520823, 31689473]; APOE [PMID 23896426, 24802182, 31520823, 31689473]; APP [PMID 12182891, 16061840, 16266835, 31689473]; AR [PMID 12676605, 14565775, 14751673, 15597887, 15994348, 16061840 and 6 more]; ARF6 [PMID 1652056, 7982920, 8052307, 9029085, 9307042, 9593664 and 29 more]; ARNT [PMID 16061840, 16675542, 22071320, 22235307, 24299737]; ARRB2 [PMID 19766106, 25191754].
ESR1 changes the state of ATP4A [PMID 16061840, 27156127]; AZGP1 [PMID 23896426, 24802182, 31520823, 31689473]; B2M [PMID 22995156, 31689473, 33857584]; BCL2L1 [PMID 10970901, 31689473]; BECN1 [PMID 16061840, 21034808]; BGLAP [PMID 31689473, 31756223]; BID [PMID 10970901, 12388107, 12574206, 15126337, 16061840, 16413991 and 6 more]; BLOC1S1 [PMID 16061840, 29389661, 32088792]; BRCA1 [PMID 16061840, 16417649, 16489025, 20631324]; BRD8 [PMID 16061840, 29389661, 32088792]; BTRC [PMID 16061840, 26990689]; C1QB [PMID 23896426, 31689473]; C1QC [PMID 23896426, 31689473]; C1R [PMID 23896426, 24802182, 31520823, 31689473]; C1S [PMID 23896426, 24802182, 31520823, 31689473]; C2CD3 [PMID 16061840, 27156127]; C3 [PMID 23896426, 31689473]; C4B [PMID 23896426, 31689473]; C4BPA [PMID 23896426, 31689473]; C5 [PMID 23896426, 31689473]; C8G [PMID 23896426, 31689473]; CACNA1E [PMID 16061840, 23197648]; CACNB3 [PMID 16061840, 23197648]; CAD [PMID 16061840, 16675542]; CALML5 [PMID 23896426, 31689473].
ESR1 changes the state of CALU [PMID 24802182, 31520823]; CAPN1 [PMID 16061840, 24440569]; CARM1 [PMID 16061840, 19766106, 20360387]; CASP1 [PMID 27783111, 31520823, 35607288, 35961541]; CASP12 [PMID 19442655, 31689473, 37300854]; CASP3 [PMID 10222263, 15126337, 15615701, 16061840, 16785314, 16809017 and 45 more]; CASP7 [PMID 10222263, 18296501, 31689473, 37300854]; CASP9 [PMID 16061840, 19442655, 29115570, 30431688, 31520823, 31689473 and 1 more]; CATSPERE [PMID 16061840, 27156127]; CBX3 [PMID 16061840, 27156127]; CCDC158 [PMID 16061840, 27156127]; CCDC47 [PMID 16061840, 27156127]; CCL2 [PMID 10614622, 16061840, 16600694, 17665966, 18354059, 19158351 and 5 more]; CCL5 [PMID 13678430, 18296501]; CCN5 [PMID 16061840, 29389661]; CCND1 [PMID 9705214, 16061840, 19838210, 24015267, 31689473]; CCNE1 [PMID 16061840, 20839231, 23624423, 31689473]; CCNG2 [PMID 16061840, 22596188]; CD58 [PMID 16061840, 27156127]; CDC14A [PMID 16061840, 27156127]; CDH1 [PMID 31689473]; CDK1 [PMID 20839231, 31689473]; CDK2 [PMID 9705214, 16061840]; CDK4 [PMID 9705214, 16061840]; CDKN1A [PMID 9705214, 16061840, 20696891, 20839231, 23684557, 31689473].
ESR1 changes the state of CEACAM1 [PMID 19924377, 31520823]; CEBPA [PMID 24376792, 31520823]; CEBPB [PMID 16061840, 17395694, 24376792, 31520823]; CEBPD [PMID 24376792, 31520823]; CES1 [PMID 16282638, 20079722]; CFB [PMID 23896426, 31689473]; CFH [PMID 23896426, 31689473]; CFI [PMID 23896426, 31689473]; CFL1 [PMID 24802182, 31520823]; CHD2 [PMID 29042441, 31520823]; CHD9 [PMID 16061840, 29389661]; CHRNA3 [PMID 11711029, 16061840]; CHRNA4 [PMID 11517245, 16061840]; CHRNA5 [PMID 8388298, 19211896]; CHRNB1 [PMID 8388298, 19211896]; CHRNB2 [PMID 11517245, 16061840]; CHRNB4 [PMID 11711029, 16061840]; CLU [PMID 23896426, 31689473]; CNOT1 [PMID 16061840, 29389661]; COG3 [PMID 16061840, 27156127]; COL1A1 [PMID 24802182, 31520823]; COL1A2 [PMID 24802182, 31520823]; COL3A1 [PMID 24802182, 31520823]; COL4A2 [PMID 24802182, 31520823]; COL5A1 [PMID 24802182, 31520823].
ESR1 changes the state of COL6A1 [PMID 24802182, 31520823]; COL6A2 [PMID 24802182, 31520823]; COMT [PMID 16061840, 30684530]; CP [PMID 23896426, 31689473]; CREBBP [PMID 16061840, 16417649, 17872375, 19620290, 19698761, 24771768 and 5 more]; CTNNB1 [PMID 16061840, 26990689, 27156127]; CTSD [PMID 2278856, 7498097, 7909315, 8384872, 8385571, 16061840 and 4 more]; CTSL [PMID 24802182, 31520823]; CXCL10 [PMID 13678430, 18296501]; CXCL12 [PMID 16061840, 20549624, 24015267, 26435001, 31689473]; CXCL5 [PMID 31520823, 32613381]; CXCL8 [PMID 16061840, 16517565, 17665966, 19401270, 21682256, 31520823 and 1 more]; CYC1 [PMID 16061840, 27156127]; CYCS [PMID 10222263, 10356289, 10358093, 18296501]; CYP1A1 [PMID 15026081, 15837795, 15964790, 16061840, 16675542, 22235307 and 1 more]; CYP1B1 [PMID 16061840, 19563207, 19574409, 22071320, 24299737]; CYP2A6 [PMID 16061840, 17646279]; CYP2C9 [PMID 16061840, 21768169]; CYP3A4 [PMID 9047321, 16061840]; DAXX [PMID 14505347, 31520823]; DCD [PMID 23896426, 31689473]; DEK [PMID 16061840, 23071688]; DHRS9 [PMID 16061840, 20404318]; DHX30 [PMID 16061840, 29389661]; DISC1 [PMID 16293762, 19766106].
ESR1 changes the state of DNAJA3 [PMID 16061840, 27156127]; DNAJB11 [PMID 16061840, 27156127]; DNMT1 [PMID 16061840, 20631324, 32986415]; DNMT3B [PMID 16061840, 30684530]; DSG1 [PMID 23896426, 31689473]; DSP [PMID 23896426, 31689473]; DYSF [PMID 16061840, 27156127]; E2F1 [PMID 16061840, 28880708]; EDN1 [PMID 16061840, 21795739, 24376792, 31520823]; EFHD2 [PMID 16061840, 27156127]; EFR3A [PMID 16061840, 27156127]; EGFR [PMID 16061840, 30615907, 31468104, 31689473]; EIF2S1 [PMID 16061840, 27156127]; ELANE [PMID 20079722, 25920576]; ENAH [PMID 16061840, 27156127]; ENO1 [PMID 24802182, 31520823]; ENO2 [PMID 24802182, 31520823]; EP300 [PMID 16061840, 16489025, 23665804, 24771768, 25088689, 25192544 and 6 more]; EPAS1 [PMID 31689473, 35504338]; EPO [PMID 10866824, 31689473]; ERBB2 [PMID 18655187, 31520823]; ESR2 [PMID 8650195, 9492041, 10619402, 10964929, 11014220, 11258963 and 60 more]; ESRRG [PMID 16061840, 22935422]; EZH2 [PMID 16061840, 25088689]; F11 [PMID 23896426, 31689473].
ESR1 changes the state of F12 [PMID 23896426, 31689473]; F2 [PMID 23896426, 31689473]; F5 [PMID 23896426, 31689473]; FAS [PMID 16061840, 19139166]; FCN3 [PMID 23896426, 31689473]; FHL2 [PMID 15666801, 16061840]; FLNC [PMID 16061840, 27156127]; FLT1 [PMID 16061840, 19828145]; FN1 [PMID 16320596, 21829520, 23896426, 24802182, 31520823, 31689473]; FOS [PMID 16061840, 17157789, 24015267, 31689473]; FOXM1 [PMID 16061840, 20208560]; FOXO1 [PMID 16061840, 21768169]; FTL [PMID 16790936, 31689473]; G6PC1 [PMID 16061840, 21768169]; GABBR1 [PMID 11125035, 15627515, 19211896]; GABBR2 [PMID 11125035, 15627515, 19211896]; GABRA1 [PMID 1977069, 9316872, 10825391, 11137757, 11812690, 12939268 and 11 more]; GABRA2 [PMID 10683198, 19211896, 29038840]; GABRA4 [PMID 18762200, 19211896, 29038840]; GABRA6 [PMID 9316872, 19211896, 29038840]; GABRB1 [PMID 1977069, 10683198, 10825391, 19211896, 21111751, 29038840]; GABRB2 [PMID 11137757, 11812690, 12939268, 14637376, 18275132, 19211896 and 7 more]; GABRB3 [PMID 9316872, 18762200, 19211896, 21111751, 29038840]; GABRD [PMID 18762200, 19211896, 29038840]; GABRE [PMID 19211896].
ESR1 changes the state of GABRG1 [PMID 19211896, 29038840]; GABRG2 [PMID 9316872, 11137757, 11812690, 12939268, 14637376, 18275132 and 8 more]; GC [PMID 23896426, 31689473]; GCG [PMID 838844, 31520823]; GH1 [PMID 838844, 15772906, 16061840, 31520823]; GHRL [PMID 28834253, 31520823]; GIPC1 [PMID 16061840, 27156127]; GLP1R [PMID 19766106, 25191754]; GLUD1 [PMID 16061840, 27156127]; GNA12 [PMID 16061840, 27156127]; GNAQ [PMID 9973260, 15231873, 16061840, 23665804, 27156127, 29389661 and 1 more]; GNB3 [PMID 1374684, 1381348, 2466336, 2833705, 7543144, 7567982 and 118 more]; GNRH1 [PMID 10566683, 16061840]; GPC4 [PMID 16061840, 27156127]; GPER1 [PMID 16061840, 17088055, 21300668, 25616260, 28858478, 29790728]; GPS2 [PMID 16061840, 19858209]; GPT [PMID 31520823, 37586544]; GREB1 [PMID 16061840, 19574409, 20068169, 20846786, 23019147, 23583297 and 3 more]; GRK2 [PMID 19766106, 25191754]; GSDMD [PMID 31520823, 35607288]; GSK3B [PMID 16061840, 26990689]; GSN [PMID 1652056, 7982920, 8052307, 8744948, 9029085, 9307042 and 30 more]; GUCY1A1 [PMID 18296501]; GUCY1B1 [PMID 18296501]; H1-3 [PMID 16061840, 27156127].
ESR1 changes the state of H19 [PMID 16061840, 17962382]; HBA1 [PMID 23896426, 31689473]; HBA2 [PMID 23896426, 31689473]; HBB [PMID 23896426, 25679220, 28911973, 31520823, 31689473]; HCN4 [PMID 27273787, 32234357]; HDAC1 [PMID 16061840, 16489025, 30684530]; HELZ2 [PMID 16061840, 29389661, 32088792]; HIBCH [PMID 24802182, 31520823]; HIF1A [PMID 10866824, 25192544, 31520823, 31689473, 35504338]; HMGB1 [PMID 19833897, 31520823]; HMOX1 [PMID 17244614, 31689473]; HNF4A [PMID 16061840, 17992261, 21768169, 31520823]; HOXA10 [PMID 15236964, 15890768, 16061840]; HOXB9 [PMID 16061840, 27182052]; HOXC6 [PMID 16061840, 25725483]; HP [PMID 23896426, 24802182, 31520823, 31689473]; HPR [PMID 23896426, 31689473]; HPRT1 [PMID 18296501, 22303861, 28454271]; HPX [PMID 23896426, 31689473]; HR [PMID 16061840, 29389661]; HRG [PMID 23896426, 31689473]; HRH2 [PMID 19766106]; HRNR [PMID 23896426, 31689473]; HSD11B1 [PMID 16061840, 25526675]; HSD17B10 [PMID 16061840, 27156127].
ESR1 changes the state of HSD17B2 [PMID 16061840, 21972996]; HSDL2 [PMID 16061840, 25526675]; HSF1 [PMID 16460681, 17244614, 31614463, 31689473]; HSF2 [PMID 16061840, 17395694]; HSP90AA1 [PMID 18655187, 31520823]; HSP90B1 [PMID 24802182, 31520823]; HSPA1A [PMID 16460681, 17244614, 31689473]; HSPA7 [PMID 16061840, 27156127]; HSPB1 [PMID 11174852, 16061840, 19698761, 24802182, 31520823]; HSPB8 [PMID 16061840, 22071320, 31614463]; HSPH1 [PMID 16061840, 31614463]; HTR1A [PMID 16061840, 21990073]; ICAM1 [PMID 15304054, 31520823]; IDH3A [PMID 16061840, 27156127]; IDO1 [PMID 16834326, 18296501]; IFNG [PMID 13678430, 18296501]; IGF1 [PMID 9648927, 10749889, 14764897, 15809018, 16061840, 17872375 and 3 more]; IGF1R [PMID 9648927, 10749889, 14764897, 16024245, 16061840, 19815064 and 2 more]; IGF2 [PMID 9648927, 16037384, 16061840, 31689473]; IGFALS [PMID 23896426, 31689473]; IGFBP1 [PMID 16061840, 20085912]; IGFBP2 [PMID 15809018, 16061840]; IGFBP3 [PMID 15809018, 16061840]; IGH [PMID 23896426, 31689473]; IGHA1 [PMID 23896426, 31689473].
ESR1 changes the state of IGHG1 [PMID 1374684, 1381348, 2466336, 2833705, 7517665, 7543144 and 121 more]; IGHG4 [PMID 1374684, 1381348, 2466336, 2833705, 7517665, 7543144 and 121 more]; IGHM [PMID 1374684, 1381348, 2466336, 2833705, 7543144, 7624799 and 123 more]; IGK [PMID 23896426, 31689473]; IGKV3-20 [PMID 1374684, 1381348, 2466336, 2833705, 7517665, 7543144 and 128 more]; IGKV3D-15 [PMID 23896426, 31689473]; IGL [PMID 23896426, 31689473]; IGLV3-21 [PMID 1374684, 1381348, 2466336, 2833705, 7517665, 7543144 and 128 more]; IL10 [PMID 13678430, 18296501, 31689473, 36094808]; IL11 [PMID 16061840, 20074812]; IL12A [PMID 16061840, 20130130]; IL12B [PMID 16061840, 20130130]; IL18 [PMID 31520823, 31689473, 34212273, 34510229, 35607288]; IL1B [PMID 16061840, 16934544, 19861503, 26341651, 30031708, 30802477 and 8 more]; IL1RN [PMID 16061840, 16934544]; IL2 [PMID 31689473, 36094808]; IL4 [PMID 31689473, 36094808]; IL5 [PMID 13678430, 18296501]; IL6 [PMID 12538720, 14766238, 15304054, 15528032, 15983630, 16061840 and 20 more]; ILK [PMID 16061840, 29389661, 32088792]; INF2 [PMID 16061840, 27156127]; INHBA [PMID 16061840, 17636213, 19766106, 20074812]; INS [PMID 838844, 9032110, 10430617, 10967106, 15153144, 15531508 and 24 more]; IRS1 [PMID 10430617, 16061840, 19435893, 31520823]; ITGB3BP [PMID 16061840, 29389661].
ESR1 changes the state of ITIH1 [PMID 23896426, 31689473]; ITIH2 [PMID 23896426, 31689473]; ITIH4 [PMID 23896426, 31689473]; JCHAIN [PMID 23896426, 31689473]; JMJD1C [PMID 16061840, 29389661]; JPT2 [PMID 16061840, 27156127]; JUN [PMID 16061840, 17088408, 17395694, 19833897, 24015267, 28478229 and 2 more]; JUND [PMID 16061840, 23019147]; JUP [PMID 23896426, 31689473]; KARS1 [PMID 16061840, 27156127]; KAT2B [PMID 16061840, 24771768]; KAT5 [PMID 16061840, 29389661, 32088792]; KCNMA1 [PMID 21413024, 31520823]; KCNMB1 [PMID 21413024, 31520823]; KDM5A [PMID 27273787, 32234357]; KHDRBS2 [PMID 16061840, 27156127]; KLK3 [PMID 15950459, 16061840]; KLKB1 [PMID 23896426, 31689473]; KLRC1 [PMID 16061840, 17962382]; KLRC3 [PMID 16061840, 17395694]; KMT2B [PMID 16061840, 29389661]; KMT2C [PMID 16061840, 25088689, 25725483, 27182052]; KMT2D [PMID 16061840, 25088689, 32088792]; KNG1 [PMID 23896426, 31689473]; KRT1 [PMID 23896426, 31689473].
ESR1 changes the state of KRT10 [PMID 23896426, 31689473]; KRT14 [PMID 23896426, 31689473]; KRT16 [PMID 23896426, 31689473]; KRT17 [PMID 23896426, 31689473]; KRT19 [PMID 16061840, 20160136]; KRT2 [PMID 23896426, 31689473]; KRT28 [PMID 16061840, 27156127]; KRT33B [PMID 16061840, 27156127]; KRT5 [PMID 23896426, 31689473]; KRT6A [PMID 23896426, 31689473]; KRT6B [PMID 23896426, 31689473]; KRT6C [PMID 23896426, 31689473]; KRT78 [PMID 23896426, 31689473]; KRT9 [PMID 23896426, 31689473]; L1CAM-AS1 [PMID 16061840, 27156127]; LBP [PMID 23896426, 31689473]; LCN2 [PMID 16061840, 19698761]; LCOR [PMID 16061840, 23665804, 29389661, 32088792]; LHB [PMID 909588, 3299987, 16061840, 16614383, 17629525]; LHX4 [PMID 16061840, 31614463]; LLGL2 [PMID 16061840, 17962382]; LMNB2 [PMID 16061840, 27156127]; LRG1 [PMID 23896426, 31689473]; LRRFIP1 [PMID 1374684, 1381348, 2466336, 2833705, 7543144, 7624799 and 125 more]; MAFA [PMID 31520823].
ESR1 changes the state of MAGOH [PMID 16061840, 27156127]; MAP3K5 [PMID 14505347, 31520823]; MAP4K3 [PMID 16061840, 23019147]; MAPK1 [PMID 15185748, 20372779, 26006730, 30615907]; MAPK3 [PMID 20372779, 26006730, 30615907]; MBD2 [PMID 16061840, 20631324, 30684530]; MED1 [PMID 15650019, 16061840, 29389661, 32088792]; MED25 [PMID 16061840, 27273787]; MEN1 [PMID 16061840, 29389661]; MGMT [PMID 16061840, 29389661]; MIR34B [PMID 16061840, 22113133]; MMP1 [PMID 16061840, 17157789, 31520823]; MMP2 [PMID 16061840, 26179980, 31468104, 31520823, 31689473, 36142876]; MMP3 [PMID 16009159, 16061840]; MMP7 [PMID 16009159, 16061840]; MMP9 [PMID 16061840, 20049202, 20951759, 22626610, 28478229, 31520823 and 2 more]; MST1 [PMID 23896426, 31689473]; MT-ATP6 [PMID 16061840, 21034808]; MT1A [PMID 8924612, 10548558, 18296501, 20329713, 22242602, 31689473]; MT2A [PMID 11087412, 15698955, 31689473]; MT3 [PMID 11087412, 11994011, 12220637, 15461142, 15698955, 15755312 and 3 more]; MTA1 [PMID 16061840, 29389661]; MTF1 [PMID 22057392, 28507149, 31689473]; MTOR [PMID 1652056, 7982920, 8052307, 9029085, 9307042, 9593664 and 28 more]; MYC [PMID 16061840, 17157789, 19698761, 23071688, 24015267, 31689473].
ESR1 changes the state of MYH10 [PMID 16061840, 16901965]; N4BP3 [PMID 16061840, 27156127]; NAMPT [PMID 23536823, 31520823]; NCOA1 [PMID 10964929, 15236964, 15650019, 16061840, 16489025, 16819505 and 13 more]; NCOA2 [PMID 10964929, 15084758, 16061840, 17395694, 17872375, 17962382 and 8 more]; NCOA3 [PMID 16061840, 17157789, 17395694, 17872375, 17910454, 17962382 and 11 more]; NCOA6 [PMID 16061840, 23665804, 29389661, 32088792]; NCOR1 [PMID 16061840, 17157789, 17872375, 19698761, 19858209, 20696891 and 5 more]; NCOR2 [PMID 16061840, 19698761]; NDUFS3 [PMID 16061840, 27156127]; NELFB [PMID 16061840, 23665804, 29389661, 32088792]; NEMF [PMID 16061840, 27156127]; NFKB1 [PMID 10614622, 16061840]; NFKBIB [PMID 16061840, 29389661, 32088792]; NKD1 [PMID 16061840, 17962382]; NMNAT1 [PMID 16061840, 24771768]; NOS3 [PMID 10376603, 11029403, 11044445, 11369763, 11981029, 12431978 and 3 more]; NOTCH1 [PMID 16061840, 19838210, 27273787, 32234357]; NR0B1 [PMID 16061840, 29389661, 32088792]; NR0B2 [PMID 16061840, 29389661, 32088792]; NR1I2 [PMID 15650019, 16054614, 16061840, 21291553, 22223399]; NR1I3 [PMID 16061840, 21768169]; NR2F1 [PMID 17992261, 31520823]; NR3C1 [PMID 2298732, 16061840, 23183181, 31689473]; NRBF2 [PMID 16061840, 29389661].
ESR1 changes the state of NRIP1 [PMID 16061840, 22071320, 23383871, 23665804, 29389661, 32088792]; NSD1 [PMID 16061840, 29389661, 32088792]; NTPCR [PMID 16061840, 27156127]; OGG1 [PMID 15760895, 31689473]; ORM1 [PMID 23896426, 31689473]; ORM2 [PMID 23896426, 31689473]; P2RX4 [PMID 16061840, 27156127]; PABPN1 [PMID 16061840, 27156127]; PAIP2 [PMID 12820898, 31520823]; PAK6 [PMID 16061840, 29389661, 32088792]; PAPSS1 [PMID 16061840, 27156127]; PARP1 [PMID 10811113, 15126337, 16024610, 16061840, 16785314, 17309078 and 17 more]; PCK1 [PMID 16061840, 21768169]; PCSK9 [PMID 32739470]; PDE4B [PMID 16293762, 19766106]; PDGFA [PMID 15866426, 16061840]; PDGFB [PMID 15866426, 16061840]; PDK3 [PMID 16061840, 27156127]; PEBP1 [PMID 24802182, 31520823]; PELP1 [PMID 16061840, 23665804, 29389661, 32088792]; PGAM4 [PMID 16061840, 27156127]; PGR [PMID 7414049, 8812239, 16061840, 25752796]; PHB2 [PMID 16061840, 18997820]; PIAS1 [PMID 15666801, 16061840]; PIK3R1 [PMID 10430617, 31520823].
ESR1 changes the state of PIP [PMID 23896426, 31689473]; PKM [PMID 23086999, 31520823]; PLAT [PMID 3119194, 16061840]; PLEKHG3 [PMID 16061840, 27156127]; PNRC1 [PMID 16061840, 29389661, 32088792]; PNRC2 [PMID 16061840, 23665804]; POLR2A [PMID 16061840, 17690249, 22492511, 25725483, 27182052]; PON1 [PMID 23896426, 31689473]; POU5F1 [PMID 16061840, 22132214, 27551335]; PPARA [PMID 16061840, 29134746]; PPARGC1A [PMID 16061840, 29389661, 31520823, 32088792, 35445903]; PPARGC1B [PMID 16061840, 29389661]; PPBP [PMID 23896426, 31689473]; PPRC1 [PMID 16061840, 23665804, 29389661, 32088792]; PRAME [PMID 16061840, 23665804, 29389661, 32088792]; PRKCE [PMID 16061840, 31614463]; PRL [PMID 3141044, 9112368, 10652244, 12030773, 15811834, 15950373 and 13 more]; PROX1 [PMID 16061840, 29389661, 32088792]; PSMB5 [PMID 24802182, 31520823]; PSME3 [PMID 16061840, 27156127]; PTGDS [PMID 24802182, 31520823]; PTGS2 [PMID 16061840, 17872375]; PTHLH [PMID 9790998, 16061840]; PTK2 [PMID 9388267, 9706149, 9755104, 9860891, 10811113, 10828028 and 99 more]; PUF60 [PMID 16061840, 27156127].
ESR1 changes the state of PZP [PMID 23896426, 31689473]; RABEP1 [PMID 16061840, 27156127]; RAF1 [PMID 16862215, 27273787]; RAP1B [PMID 19766106, 21693435]; RB1 [PMID 16061840, 16862215, 27273787, 28880708]; RBBP7 [PMID 16061840, 27156127]; RBL2 [PMID 16061840, 29389661]; RCOR1 [PMID 16061840, 24771768]; RELA [PMID 10614622, 16061840, 19833897, 24771768, 28478229, 31520823 and 1 more]; RFFL [PMID 16061840, 27156127]; RORA [PMID 16061840, 21359227]; S100A12 [PMID 19833897, 31520823]; S100A7 [PMID 23896426, 31689473]; S100A8 [PMID 19833897, 31520823]; S100A9 [PMID 24802182, 31520823]; SCAND1 [PMID 16061840, 32088792]; SELE [PMID 15304054, 31520823]; SELENOP [PMID 23896426, 31689473]; SEMG1 [PMID 16061840, 27156127]; SERPINA1 [PMID 23896426, 31689473]; SERPINA3 [PMID 23896426, 31689473]; SERPINA4 [PMID 23896426, 31689473]; SERPINA5 [PMID 23896426, 31689473]; SERPINB9 [PMID 14617632, 16061840]; SERPIND1 [PMID 23896426, 31689473].
ESR1 changes the state of SERPINE1 [PMID 11681624, 16320596, 18354059, 23000059, 31520823, 31689473 and 1 more]; SERPINF1 [PMID 24802182, 31520823]; SERPING1 [PMID 23896426, 31689473]; SF1 [PMID 16061840, 27156127]; SHBG [PMID 15081833, 15556074, 16061840, 17992261, 25349334, 31520823]; SHC1 [PMID 1374684, 1381348, 2466336, 2833705, 7543144, 7624799 and 129 more]; SIN3A [PMID 16061840, 19620290]; SIRT1 [PMID 16061840, 24451382, 24771768, 31520823]; SIRT2 [PMID 16061840, 24771768]; SLC25A1 [PMID 16061840, 27156127]; SLC2A5 [PMID 12820898, 31520823]; SLC30A9 [PMID 16061840, 23665804, 29389661]; SLC5A1 [PMID 20073493, 31689473]; SLC6A4 [PMID 16272152, 31689473]; SMC4 [PMID 16061840, 27156127]; SMPDL3B [PMID 16061840, 27156127]; SMYD1 [PMID 16061840, 27156127]; SNRPF [PMID 16061840, 27156127]; SOCS3 [PMID 16055089, 16061840]; SOD1 [PMID 12626432, 16440303, 31520823, 31689473]; SOD2 [PMID 17309078, 24802182, 31520823]; SORBS1 [PMID 16061840, 27156127]; SP1 [PMID 15760895, 16061840, 16675542, 17088408, 20073493, 23733894 and 2 more]; SPAG1 [PMID 16061840, 27156127]; SPATA13 [PMID 16061840, 17962382].
ESR1 changes the state of SPTB [PMID 16061840, 27156127]; SRA1 [PMID 16061840, 34499926]; SRC [PMID 11029009, 11689445, 12431978, 16061840, 17405905, 18296501 and 5 more]; SREBF1 [PMID 20079722, 30140005]; SRI [PMID 31520823, 33930463]; SRPRB [PMID 16061840, 27156127]; STUB1 [PMID 16037132, 16061840]; SULT1E1 [PMID 16061840, 23959441]; TAGLN [PMID 24802182, 31520823]; TAS1R1 [PMID 31520823, 33992720]; TAS1R2 [PMID 31520823, 33992720]; TAS1R3 [PMID 31520823, 33992720]; TCF19 [PMID 29042441, 31520823]; TET2 [PMID 32105160]; TF [PMID 23896426, 31689473]; TFF1 [PMID 8168101, 14617632, 16061840, 16972788, 17157789, 17872378 and 11 more]; TFF2 [PMID 16061840, 20696891]; TGFB1 [PMID 16061840, 16403803, 17199790, 18354059, 19268487, 23000059 and 1 more]; TGFB1I1 [PMID 16061840, 29389661]; THEM6 [PMID 16061840, 27156127]; THRAP3 [PMID 16061840, 27156127]; TIMP1 [PMID 24802182, 31520823]; TK1 [PMID 18296501, 22303861, 28454271]; TMEM121B [PMID 16061840, 17962382, 20404318]; TMEM205 [PMID 16061840, 27156127].
ESR1 changes the state of TNF [PMID 11726202, 13678430, 15866426, 16061840, 18296501, 20105457 and 13 more]; TNFRSF11B [PMID 19924377, 31520823]; TOMM70 [PMID 16061840, 27156127]; TP53 [PMID 10531375, 16061840, 22113133, 31689473, 35504338]; TRAF6 [PMID 16061840, 29625166]; TRERF1 [PMID 16061840, 29389661]; TRIM2 [PMID 16061840, 27156127]; TRIM24 [PMID 1374684, 1381348, 2466336, 2833705, 7543144, 7624799 and 125 more]; TRIP4 [PMID 16061840, 32088792]; TRRAP [PMID 16061840, 23665804, 32088792]; TSC22D3 [PMID 16061840, 23183181]; TSFM [PMID 16061840, 27156127]; TSKU [PMID 16061840, 22071320]; TTF1 [PMID 16061840, 19698761]; TTR [PMID 23896426, 31689473]; TUBB2A [PMID 16061840, 27156127]; TXN [PMID 24802182, 31520823]; TXNRD1 [PMID 16061840, 23665804, 29389661, 32088792]; UBE2I [PMID 15666801, 16061840]; UBE3A [PMID 16061840, 23665804, 29389661]; UCHL3 [PMID 24802182, 31520823]; VCAM1 [PMID 15304054, 31520823]; VDR [PMID 16061840, 17088408]; VEGFA [PMID 12147617, 16061840, 17289903, 18252963, 19828145, 21425301 and 3 more]; VIM [PMID 16061840, 24802182, 27156127, 31520823].
ESR1 changes the state of VTN [PMID 23896426, 31689473]; WIPI1 [PMID 16061840, 29389661, 32088792]; WWC1 [PMID 16061840, 31614463]; XAF1 [PMID 28507149, 31689473]; XBP1 [PMID 16061840, 20068169, 25721606, 31022492, 31520823]; XPA [PMID 10783332, 17512921, 31689473]; XRCC5 [PMID 22926048, 31520823]; XRCC6 [PMID 22926048, 31520823]; YY1 [PMID 31520823, 35445903]; ZNHIT3 [PMID 16061840, 29389661, 32088792].